Phenylpropanoid biosynthesis pathways in stress tolerance (p < 0
Exogenous Melatonin Confers Salt-Alkali Tolerance in Fraxinus mandshurica by Orchestrating Resource Allocation and Activating Phenylpropanoid-Mediated Defenses. Junqi Yu, et al. Plants (Basel). 2026 Feb;15(3). PMC12899434, F7

Role of phenylpropanoid biosynthesis pathways in stress tolerance (p < 0.01). Heatmap of correlation between DEGs and DAMs, where red indicates positive associations and blue indicates negative associations
